Organism: Mus musculus

Ligands in cell-cell communication lists:
1. Lrrc4 (Leucine-rich repeat-containing protein 4): listed by Baccin 2020, CellChatDB v2, ConnectomeDB2025, NicheNet v1, OmniPath ligrecextra; NGL signalling; cell-cell contact; KEGG: mmu04514; membrane ligand; curators' verdict: correct; PMID 17973922, 21946559
2. Lrrc4c (Leucine-rich repeat-containing protein 4C): listed by NicheNet v1; most lists have ligand and receptor the other way round; predicted

Receptor: Ntng2
Protein name: Netrin-G2